growth factor neuregulin
Organism: Homo sapiens
Source: ICELLNET, functional category of intercellular communication
Parent category: ligand

Members (4):
1. NRG1, NRG2, NRG3, NRG4